Equation: 3-bromo-2-heptyl-1-hydroxy-4(1H)-quinolinone + S-adenosyl-L-methionine = 3-bromo-2-heptyl-1-methoxy-4(1H)-quinolinone + S-adenosyl-L-homocysteine + H(+)
Left side:
- 3-bromo-2-heptyl-1-hydroxy-4(1H)-quinolinone: CHEBI:157778; formula C16H20BrNO2, charge 0; SMILES CCCCCCCc1c(Br)c(=O)c2ccccc2n1O
- S-adenosyl-L-methionine [S-adenosyl-L-methionine zwitterion]: CHEBI:59789; formula C15H23N6O5S, charge 1; SMILES C[S+](CC[C@H]([NH3+])C(=O)[O-])C[C@H]1O[C@@H](n2cnc3c(N)ncnc32)[C@H](O)[C@@H]1O
Right side:
- 3-bromo-2-heptyl-1-methoxy-4(1H)-quinolinone: CHEBI:157779; formula C17H22BrNO2, charge 0; SMILES CCCCCCCc1c(Br)c(=O)c2ccccc2n1OC
- S-adenosyl-L-homocysteine [S-adenosyl-L-homocysteine zwitterion]: CHEBI:57856; formula C14H20N6O5S, charge 0; SMILES Nc1ncnc2c1ncn2[C@@H]1O[C@H](CSCC[C@H]([NH3+])C(=O)[O-])[C@@H](O)[C@H]1O
- H(+) [hydron]: CHEBI:15378; formula H, charge 1; SMILES [H+]
Reaction SMILES (left to right): CCCCCCCC1=C(Br)C(=O)C2=CC=CC=C2N1O.C[S+](CC[C@H]([NH3+])C(=O)[O-])C[C@H]1O[C@@H](N2C=NC3=C2N=CN=C3N)[C@H](O)[C@@H]1O>>CCCCCCCC1=C(Br)C(=O)C2=CC=CC=C2N1OC.NC1=NC=NC2=C1N=CN2[C@@H]1O[C@H](CSCC[C@H]([NH3+])C(=O)[O-])[C@@H](O)[C@H]1O.[H+]
Status: approved, chemically balanced.

Enzymes curated in Swiss-Prot (2 proteins, 2 organisms):
- Mycobacterium tuberculosis (strain ATCC 25618 / H37Rv): htm (P9WKL5; physiological direction left-to-right; experimental; PMID:33064871)
- Mycobacteroides abscessus (strain ATCC 19977 / DSM 44196 / CCUG 20993 / CIP 104536 / JCM 13569 / NCTC 13031 / TMC 1543 / L948) (Mycobacterium abscessus): htm (B1MCE2; physiological direction left-to-right; experimental; PMID:33064871)

Literature: PMID:33064871

Enzyme classification: EC 2.1.1.374, 2-heptyl-1-hydroxyquinolin-4(1H)-one methyltransferase
Rhea entry RHEA:65928.
